1-hexadecanoyl-2-(6Z,9Z,12Z-octadecatrienoyl)-sn-glycero-3-phosphocholine + cholesterol = (6Z,9Z,12Z-octadecatrienoyl)-cholesterol + 1-hexadecanoyl-sn-glycero-3-phosphocholine
Rhea reaction RHEA:53476

Left side:
- 1-hexadecanoyl-2-(6Z,9Z,12Z-octadecatrienoyl)-sn-glycero-3-phosphocholine [1-palmitoyl-2-[(6Z,9Z,12Z)-octadecatrienoyl]-sn-glycero-3-phosphocholine]: CHEBI:84786; formula C42H78NO8P, charge 0; SMILES CCCCC/C=C\C/C=C\C/C=C\CCCCC(=O)O[C@H](COC(=O)CCCCCCCCCCCCCCC)COP(=O)([O-])OCC[N+](C)(C)C
- cholesterol: CHEBI:16113; formula C27H46O, charge 0; SMILES CC(C)CCC[C@@H](C)[C@H]1CC[C@H]2[C@@H]3CC=C4C[C@@H](O)CC[C@]4(C)[C@H]3CC[C@]12C
Right side:
- (6Z,9Z,12Z-octadecatrienoyl)-cholesterol [cholesteryl γ-linolenate]: CHEBI:88756; formula C45H74O2, charge 0; SMILES CCCCC/C=C\C/C=C\C/C=C\CCCCC(=O)O[C@H]1CC[C@@]2(C)C(=CC[C@H]3[C@@H]4CC[C@H]([C@H](C)CCCC(C)C)[C@@]4(C)CC[C@@H]32)C1
- 1-hexadecanoyl-sn-glycero-3-phosphocholine: CHEBI:72998; formula C24H50NO7P, charge 0; SMILES CCCCCCCCCCCCCCCC(=O)OC[C@@H](O)COP(=O)([O-])OCC[N+](C)(C)C
Reaction SMILES (left to right): CCCCC/C=C\C/C=C\C/C=C\CCCCC(=O)O[C@H](COC(=O)CCCCCCCCCCCCCCC)COP(=O)([O-])OCC[N+](C)(C)C.[H][C@@]12C/C=C3/C[C@@H](O)CC[C@]3(C)[C@@]1([H])CC[C@@]1(C)[C@@]2([H])CC[C@]1([H])[C@H](C)CCCC(C)C>>[H][C@@]12C/C=C3/C[C@@H](OC(=O)CCCC/C=C\C/C=C\C/C=C\CCCCC)CC[C@]3(C)[C@@]1([H])CC[C@@]1(C)[C@@]2([H])CC[C@]1([H])[C@H](C)CCCC(C)C.CCCCCCCCCCCCCCCC(=O)OC[C@@H](O)COP(=O)([O-])OCC[N+](C)(C)C
Status: approved, chemically balanced.
Gene Ontology function: GO:0004607 phosphatidylcholine-sterol O-acyltransferase activity
Specific form of: a 1-hexadecanoyl-2-acyl-sn-glycero-3-phosphocholine + cholesterol = a cholesterol ester + 1-hexadecanoyl-sn-glycero-3-phosphocholine (RHEA:53452)

Enzymes curated in Swiss-Prot (5 proteins, 5 organisms):
- Homo sapiens (Human): LCAT, Phosphatidylcholine-sterol acyltransferase (P04180; physiological direction left-to-right; experimental; PMID:14636062)
- Mus musculus (Mouse): Lcat, Phosphatidylcholine-sterol acyltransferase (P16301; physiological direction left-to-right; by similarity)
- Oryctolagus cuniculus (Rabbit): LCAT, Phosphatidylcholine-sterol acyltransferase (P53761; physiological direction left-to-right; by similarity)
- Rattus norvegicus (Rat): Lcat, Phosphatidylcholine-sterol acyltransferase (P18424; physiological direction left-to-right; by similarity)
- Sus scrofa (Pig): LCAT, Phosphatidylcholine-sterol acyltransferase (P30930; physiological direction left-to-right; by similarity)

Literature: PMID:14636062
